Pathway: L-homocysteine biosynthesis
Organism: Hyphomonas neptunium (strain ATCC 15444)

Class: Amino-acid biosynthesis

Sub-pathway: L-homocysteine from S-adenosyl-L-homocysteine
Step 1 of 1: Adenosylhomocysteinase, gene ahcY (HNE_0788), UniProt Q0C427, EC 3.13.2.1
  S-adenosyl-L-homocysteine + H2O = L-homocysteine + adenosine [RHEA:21708]
  Cofactors: NAD(+)
  Location: Cytoplasm
  Evidence for the pathway: by sequence model
